dexamethasone 21-phosphate
Bos taurus, Comparative Toxicogenomics Database, MeSH C004180

Interactions in context:
- dexamethasone 21-phosphate results in increased cleavage of and results in increased activity of CASP3 protein (PMID 25447644)
- dexamethasone 21-phosphate results in increased cleavage of and results in increased activity of and affects the localization of SERPINB1 protein modified form (PMID 25447644)

Effects on cell and tissue processes:
- dexamethasone 21-phosphate results in increased positive regulation of apoptotic process, in Retina, Microvessels, Endothelial Cells (PMID 25447644)
